EC 5.6.2.3: DNA 5'-3' helicase (BRENDA) (part 5 of 6)

Protein in Deinococcus radiodurans: recD2 (Q9RT63) [Bhattacharyya 2014, Saikrishnan 2009]
Natural substrates and products in Deinococcus radiodurans: ATP + H2O -> ADP + phosphate [Bhattacharyya 2014]
Substrates and products in Deinococcus radiodurans: ATP + H2O -> ADP + phosphate (the SF1A helicase shows direct DNA binding by conserved aromatic (Trp or Phe) and electropositive (Arg) residues within the ARLs via stacking with ssDNA bases and gripping the phosphodiester backbone, respectively) [Bhattacharyya 2014]; the enzyme shows 5`-3` translocation directionality [Saikrishnan 2009]
Cofactors in Deinococcus radiodurans: ATP [Saikrishnan 2009]
Metals and ions in Deinococcus radiodurans: Mg2+ (required) [Bhattacharyya 2014]; Mg2+ (10 mM used in assay conditions) [Saikrishnan 2009]
Function in Deinococcus radiodurans: evolution (superfamilies 1 and 2 (SF1 and SF2) comprise the largest number of helicase families and members are involved in a wide array of cellular functions that require manipulation of DNA or RNA structures, the helicases belong to the AAA+ ATPases. Helicase superfamilies can also be subdivided into those that translocate along DNA and unwind in a 3'-5' direction, e.g., SF1A, or a 5'-3 direction, e.g., SF1B. SF1 and SF2 helicases can be identified based on evolutionary conservation of seven sequence motifs (I, Ia, II-VI) that are required for ATP binding/hydrolysis, nucleic acid binding, and/or translocation. SF1 and SF2 helicases include a conserved core helicase domain that is comprised of two subdomains that share similarity with RecA ATPase/recombinase enzyme family) [Bhattacharyya 2014]; structure comparisons of SF1 and SF2 helicases, SF1 and SF2 helicase domains structures and substrate-bound SF1 and SF2 helicase structures, structure-function relationship, overview [Bhattacharyya 2014]; physiological function (aromatic-rich loops as coupling motifs that link DNA binding and ATP hydrolysis, the conserved SF1 and SF2 helicase motifs mediate ATP binding and hydrolysis and convert the released chemical energy into the mechanical energy required for translocation and DNA unwinding) [Bhattacharyya 2014]
Variants in Deinococcus radiodurans: N596A (the mutant is defective in helicase activity (greater than four orders of magnitude compared to the wild type enzyme)) [Saikrishnan 2009]; N604A (the mutant is defective in helicase activity (greater than four orders of magnitude compared to the wild type enzyme)) [Saikrishnan 2009]; Y598A (the mutant is defective in helicase activity (10fold compared to the wild type enzyme)) [Saikrishnan 2009]
Subunits in Deinococcus radiodurans: structure-function relationship [Bhattacharyya 2014]
Crystal structure in Deinococcus radiodurans: crystal structure analysis, PDB ID 4C30 [Bhattacharyya 2014]; enzyme in complex with single-stranded DNA in the presence and absence of the ATP analog ADPNP, hanging drop vapor diffusion method, using 10%-18% (w/v) PEG 8K, 2%-6% (v/v) ethylene glycol, 100 mM Tris (pH 8.5) [Saikrishnan 2009]
Names used in Deinococcus radiodurans: ATP-dependent RecD-like DNA helicase [Bhattacharyya 2014]; SF1 helicase [Bhattacharyya 2014]; UvrD [Bhattacharyya 2014]; RecD2 [Saikrishnan 2009]

Protein in Escherichia coli: studied in [LeBowitz 1986, Donate 2000, Georgescu 2017]
Substrates and products in Escherichia coli: duplex DNA -> ? (the dnaB protein unwinds the DNA in a reaction that requires hydrolysis of a ribonucleoside triphosphate. The dnaB protein moves 5' to 3' along the strand to which it is bound. A preformed fork is required for the protein to invade and unwind duplex DNA) [LeBowitz 1986]; the enzyme is loaded onto a single strand of DNA at origins of replication from its complex with its loading partner DnaC, then translocates in the 5 to 3 direction, unwinding duplex DNA in an NTP-driven process [Donate 2000]
Cofactors in Escherichia coli: ATP (best cofactor) [LeBowitz 1986]; CTP (CTP is somewhat less active as cofactor compared to ATP) [LeBowitz 1986]; GTP (GTP is somewhat less active as cofactor compared to ATP) [LeBowitz 1986]; the nonhydrolyzable ATP analogue App(NH)p is not capable of serving as a nucleotide cofactor for DNA unwinding [LeBowitz 1986]; UTP (UTP is significantly less active than ATP) [LeBowitz 1986]; ATP [Donate 2000]
Metals and ions in Escherichia coli: Mg2+ (required. No detectable helicase activity is found in the absence of Mg2+) [LeBowitz 1986]; Mg2+ (required) [Donate 2000]
Inhibitors (-) in Escherichia coli: the enzyme is inhibited by prior coating of the single-stranded regions of the helicase substrate with the Escherichia coli single-stranded DNA-binding protein [LeBowitz 1986]
Function in Escherichia coli: physiological function (the dnaB protein is the primary replicative helicase of Escherichia coli and actively and processively migrates along the lagging strand template, serving both to unwind the DNA duplex in advance of the leading strand and to potentiate synthesis by the bacterial primase of RNA primers for the nascent (Okazaki) fragments of the lagging strand) [LeBowitz 1986]
Subunits in Escherichia coli: homohexamer (6 * 52000, SDS-PAGE) [Donate 2000]; hexamer [Georgescu 2017]
Temperature optimum in Escherichia coli: 30 °C [LeBowitz 1986]
Names used in Escherichia coli: dnaB replication protein [LeBowitz 1986]; DnaB helicase [Donate 2000]; dnaB [Georgescu 2017]; Rho [Georgescu 2017]

Protein in Bacillus anthracis: A0A0F7RI68 [Naqvi 2003]; Q81JI8 [Biswas 2009]
Substrates and products in Bacillus anthracis: ATP + H2O -> ADP + phosphate (PcrA shows 3' to 5' as well as 5' to 3' helicase activities, with substrates containing a duplex region and a 3' or 5' ss poly(dT) tail. PcrA also efficiently unwinds oligonucleotides containing a duplex region and a 5' or 3' ss tail with the potential to form a secondary structure) [Naqvi 2003]; ATP + H2O -> ADP + phosphate (strong 5' to 3' DNA helicase activity. At both 0.1 and 0.5 mM, dATP produces comparable or slightly higher levels of unwinding than ATP) [Biswas 2009]; dATP + H2O -> dADP + phosphate (strong 5' to 3' DNA helicase activity. At both 0.1 and 0.5 mM, dATP produces comparable or slightly higher levels of unwinding than ATP) [Biswas 2009]
Activators (+) in Bacillus anthracis: single-stranded DNA (stimulates) [Naqvi 2003]
Inhibitors (-) in Bacillus anthracis: M13mp19 ssDNA (ATPase activity is slightly stimulated by ssDNA, and only M13mp19 ssDNA stimulates it significantly (increase in Vmax)) [Biswas 2009]; ssDNA (ATPase activity is slightly stimulated by ssDNA, and only M13mp19 ssDNA stimulats it significantly) [Biswas 2009]
KM in Bacillus anthracis: 0.152 mM for ATP (pH 7.5, 37°C, addition of 60-mer oligonucleotide) [Biswas 2009]; 0.22 mM for ATP (pH 7.5, 37°C, addition of M13mp19 ssDNA) [Biswas 2009]
Subunits in Bacillus anthracis: x * 50000, SDS-PAGE [Biswas 2009]
Molecular weight in Bacillus anthracis: 50000 Da (x * 50000, SDS-PAGE) [Biswas 2009]
Cloning in Bacillus anthracis: PcrA protein is overexpressed with a His6 fusion at its amino-terminal end [Naqvi 2003]
Names used in Bacillus anthracis: PcrA [Naqvi 2003]; PcrA helicase [Naqvi 2003]; dnaB [Biswas 2009]; DnaB helicase [Biswas 2009]

Protein in Arabidopsis thaliana: At1g30680 (B5X582) [Diray-Arce 2013]
Natural substrates and products in Arabidopsis thaliana: ATP + H2O -> ADP + phosphate [Diray-Arce 2013]; the enzyme has both DNA primase and DNA helicase activities. The helicase utilizes ATP hydrolysis to separate the DNA double helix into individual strands. DNA primase catalyzes the formation of short RNA oligonucleotides used as primers to begin DNA synthesis [Diray-Arce 2013]
Metals and ions in Arabidopsis thaliana: Mg2+ (required) [Diray-Arce 2013]
Function in Arabidopsis thaliana: evolution (phylogenetic analysis of amino acid sequences of Twinkle homologues from several plants and other species shows that the Arabidopsis and plant homologues are closely clustered and are most similar to the bacteriophage T7 gp4 protein) [Diray-Arce 2013]; physiological function (the enzyme plays a role in organelle DNA replication. The helicase utilizes ATP hydrolysis to separate the DNA double helix into individual strands. DNA primase catalyzes the formation of short RNA oligonucleotides used as primers to begin DNA synthesisesis) [Diray-Arce 2013]
Localisation in Arabidopsis thaliana: chloroplast (the Arabidopsis Twinkle homologue enzyme is dual targeted to mitochondria and chloroplasts) [Diray-Arce 2013]; mitochondrion (the Arabidopsis Twinkle homologue enzyme is dual targeted to mitochondria and chloroplasts) [Diray-Arce 2013]
Source tissue in Arabidopsis thaliana: leaf (young) [Diray-Arce 2013]; shoot (apex tissue) [Diray-Arce 2013]
Subunits in Arabidopsis thaliana: x * 80000, about, sequence calculation, x * 74000, recombinant enzyme, SDS-PAGE [Diray-Arce 2013]
Molecular weight in Arabidopsis thaliana: 74000 Da (x * 80000, about, sequence calculation, x * 74000, recombinant enzyme, SDS-PAGE) [Diray-Arce 2013]; 80000 Da (x * 80000, about, sequence calculation, x * 74000, recombinant enzyme, SDS-PAGE) [Diray-Arce 2013]
Cloning in Arabidopsis thaliana: gene At1g30680, DNA and amino acid sequence determination and analysis, phylogenetic analysis [Diray-Arce 2013]
Names used in Arabidopsis thaliana: Twinkle homologue [Diray-Arce 2013]; Twinkle protein [Diray-Arce 2013]

Protein in Thermoplasma acidophilum: studied in [Wu 2012b]; Ta0057 (Q9HM14) [Wolski 2008, Khan 2014]
Substrates and products in Thermoplasma acidophilum: ATP + H2O -> ADP + phosphate (utilizes the energy from ATP hydrolysis to unwind DNA with 5' to 3' polarity) [Wolski 2008, Khan 2014]
Metals and ions in Thermoplasma acidophilum: Fe-S [Wu 2012b]; 4Fe-4S cluster (the enzyme contains a 4Fe-4S cluster) [Wolski 2008]
Inhibitors (-) in Thermoplasma acidophilum: (5'R)-8,5'-cyclo-2'-deoxyguanosine (the enzyme is strongly inhibited by (5'R)-8,5'-cyclo-2'-deoxyguanosine in the non-translocating strand) [Khan 2014]; (5'S)-8,5'-cyclo-2'-deoxyguanosine (the enzyme is strongly inhibited by (5'S)-8,5'-cyclo-2'-deoxyguanosine in the non-translocating strand. At 40 nM enzyme, less than 10% of the forked duplex with (5'S)-8,5'-cyclo-2'-deoxyguanosine in the nontranslocating strand is unwound compared to 60% of the control forked duplex or the substrate with (5'S)-8,5'-cyclo-2'-deoxyguanosine in the translocating strand) [Khan 2014]
pH optimum in Thermoplasma acidophilum: 6.5 (assay at) [Wolski 2008]
Temperature optimum in Thermoplasma acidophilum: 21 °C (assay at room temperature) [Wolski 2008]
Crystal structure in Thermoplasma acidophilum: crystal structure in complex with a short DNA fragment is reported [Wu 2012b]; vapor diffusion in hanging drop method [Wolski 2008]
Cloning in Thermoplasma acidophilum: expressed in Escherichia coli [Wu 2012b]
Names used in Thermoplasma acidophilum: taXPD [Wu 2012b]; XDP [Wolski 2008, Khan 2014]

Protein in Thermococcus kodakarensis: TK0178 (Q5JFK3) [Hidese 2018]
Natural substrates and products in Thermococcus kodakarensis: ATP + H2O -> ADP + phosphate [Hidese 2018]
Substrates and products in Thermococcus kodakarensis: the ATPase activity of Tk-Upf1 is determined using the single-stranded DNA (ssDNA) N-DNA70. When a 5' or 3' overhung mis-annealed primer is included as a competitive primer along with specific primers, noise DNAs derived from the misannealed primer are eliminated in the presence of Tk-Upf1. Among various double-stranded DNA (dsDNA) substrates (forked, 5' overhung, 3' overhung, and blunt-ended duplex), Tk-Upf1 has the highest unwinding activity toward 5' overhung DNAs. Noise DNAs are also eliminated in the presence of Tk-Upf1. Tk-Upf1 fully unwinds forked DNA, and has highest activity toward 5'-overhung DNA. Low activity with 3' overhung and blunt-ended duplex DNA, effect of Tk-Upf1 on PCR specificity. The enzyme unwinds mis-annealed primer/ template duplexes from the 5'-terminus during the annealing step of PCR, whereas primers perfectly bound to the target region are slightly peeled off by Tk-Upf1 [Hidese 2018]
Metals and ions in Thermococcus kodakarensis: Mg2+ (required) [Hidese 2018]
Function in Thermococcus kodakarensis: evolution (DNA/RNA helicases are classified into six superfamilies (SF1e6) defined by a set of conserved sequence motifs. Tk-Upf1 is a superfamily 1B type helicase) [Hidese 2018]; physiological function (fundamental properties of DNA/RNA helicases are nucleic acid binding, ATP hydrolysis, translocation, unwinding of duplex nucleic acids, and displacement of proteins bound to the nucleic acid substrate. Among various double-stranded DNA (dsDNA) substrates (forked, 5' overhung, 3' overhung, and blunt-ended duplex), Tk-Upf1 has the highest unwinding activity toward 5' overhung DNAs. Noise DNAs are also eliminated in the presence of Tk-Upf1 at concentrations 10fold lower than those required to yield a comparable reduction with Thermococcus kodakarensis superfamily 2B type helicase Tk-EshA) [Hidese 2018]
pH optimum in Thermococcus kodakarensis: 7.6 (ATPase activity) [Hidese 2018]
Temperature optimum in Thermococcus kodakarensis: 100 °C (recombinant enzyme) [Hidese 2018]
Temperature range in Thermococcus kodakarensis: 70-100 °C (increasing activity within this range, inactive at 30-60°C) [Hidese 2018]
Thermal stability in Thermococcus kodakarensis: 60-90 °C (thermostability kinetics of purified recombinant enzyme, overview) [Hidese 2018]
Cloning in Thermococcus kodakarensis: gene TK_RS00875, recombinant expression of His-tagged enzyme in Escherichia coli strain BL21-CodonPlus (DE3) RIL [Hidese 2018]
Names used in Thermococcus kodakarensis: Tk-Upf1 [Hidese 2018]; TK0178 [Hidese 2018]; TK_RS00875 [Hidese 2018]

Protein in Bos taurus: studied in [Xiangyang 1992]
Substrates and products in Bos taurus: the enzyme binds to single-stranded DNA but has little or no affinity for double-stranded DNA or single-stranded RNA. The enzyme translocates in the 5'-3' direction along the strand to which it is bound and preferentially unwinds DNA substrates with a forklike structure. The enzyme also has DNA-dependent ATPase activity which has a relatively low Km for ATP (0.04 mM) [Xiangyang 1992]; partial duplex of M13 single-stranded DNA, 50-mer, 3'-tailed -> ? [Xiangyang 1992]
Cofactors in Bos taurus: ATP [Xiangyang 1992]; dATP [Xiangyang 1992]; unwinding of a partial duplex requires a nucleoside triphosphate which can be either ATP or dATP but not a nonhydrolyzable analogue of ATP. Other ribo- and deoxyribonucleoside triphosphates have little or no activity as cofactors [Xiangyang 1992]
Metals and ions in Bos taurus: Mg2+ (3 mM used in assay conditions) [Xiangyang 1992]
Inhibitors (-) in Bos taurus: double-stranded pBR.322 DNA is not inhibitory [Xiangyang 1992]; single-stranded Ml3 DNA [Xiangyang 1992]
Source tissue in Bos taurus: thymus [Xiangyang 1992]
Molecular weight in Bos taurus: 57000 Da (gel filtration) [Xiangyang 1992]
pH optimum in Bos taurus: 6.5 [Xiangyang 1992]
Purification in Bos taurus: heparin-agarose column chromatography, and single-stranded DNA-agarose column chromatography [Xiangyang 1992]
Names used in Bos taurus: delta helicase [Xiangyang 1992]

Protein in Sulfolobus islandicus: studied in [Huang 2015]
Substrates and products in Sulfolobus islandicus: helicase HerA also has ATPase activity [Huang 2015]
Function in Sulfolobus islandicus: physiological function (efficient 5'-3' DNA end resection by the helicase HerA/nuclease NurA complex is essential for cell viability in Sulfolobus islandicus) [Huang 2015]
Variants in Sulfolobus islandicus: D176E (mutant with reduced ATPase activity compared to the wild type enzyme) [Huang 2015]; D176N (mutant with severely reduced ATPase activity compared to the wild type enzyme) [Huang 2015]; E356D (mutant with reduced ATPase activity compared to the wild type enzyme) [Huang 2015]; E356Q (mutant with severely reduced ATPase activity compared to the wild type enzyme) [Huang 2015]; K154R (the mutant has no ATPase activity) [Huang 2015]; R381K (the mutant has no ATPase activity) [Huang 2015]
Cloning in Sulfolobus islandicus: expressed in Escherichia coli BL21 (DE3)-Codon-Plus-RIL cells [Huang 2015]
Purification in Sulfolobus islandicus: ammonium sulfate precipitation, Ni-NTA column chromatography, and Superdex 200 gel filtration [Huang 2015]
Names used in Sulfolobus islandicus: HerA [Huang 2015]

Protein in Helicobacter pylori: studied in [Soni 2003]
Substrates and products in Helicobacter pylori: partial duplex DNA -> ? (the enzyme shows strong 5 to 3 helicase and ATPase activity and can also use UTP, CTP, GTP and dATP as energy source, Ca2+ as a co-factor and untailed substrate for the helicase activity. When dCTP, dGTP, dTTP, ADP or ATPgammaS are included in the reaction mixture instead of ATP, no helicase activity is detected) [Soni 2003]
Cofactors in Helicobacter pylori: ATP (2 mM used in assay conditions. Helicase activity is stimulated at low ATP concentrations, reaches a peak at 2 mM ATP concentration, followed by a decrease in the activity at higher concentrations) [Soni 2003]
Metals and ions in Helicobacter pylori: Mg2+ (1.5 mM used in assay conditions, 2 mM Mg2+ is found to be optimal for the helicase activity) [Soni 2003]; the order of divalent cation preference on helicase activity is as follows: Mg2+> Mn2+ > Ca2+ > Co2+ > Zn2+. No activity is measured in the absence of divalent cations [Soni 2003]
Inhibitors (-) in Helicobacter pylori: KCl (helicase activity is inhibited at concentrations of more than 25 mM KCl) [Soni 2003]
Subunits in Helicobacter pylori: homohexamer (6 * 55000, His-tagged enzyme, SDS-PAGE) [Soni 2003]
Molecular weight in Helicobacter pylori: 360000 Da (gel filtration) [Soni 2003]
Cloning in Helicobacter pylori: expressed in an Escherichia coli DnaB temperature-sensitive mutant [Soni 2003]
Purification in Helicobacter pylori: Ni-NTA agarose column chromatography, Q Sepharose column chromatography, agarose-immobilized GST bead chromatography [Soni 2003]
Names used in Helicobacter pylori: DnaB helicase [Soni 2003]

Protein in Human coronavirus 229E: rep (P0C6X1) (replicase polyprotein 1ab) [Ivanov 2004]
Substrates and products in Human coronavirus 229E: ATP + H2O -> ADP + phosphate (the recombinant protein has both RNA and DNA duplex-unwinding activities with 5'-to-3' polarity. The DNA helicase activity of the enzyme preferentially unwinds 5'-oligopyrimidine-tailed, partial-duplex substrates and requires a tail length of at least 10 nucleotides for effective unwinding) [Ivanov 2004]
Activators (+) in Human coronavirus 229E: no stimulation by poly(G) [Ivanov 2004]; poly(C) (strong stimulation) [Ivanov 2004]; poly(dA) (strong stimulation) [Ivanov 2004]; Poly(dT) (strong stimulation) [Ivanov 2004]; Poly(U) (strong stimulation) [Ivanov 2004]
Cloning in Human coronavirus 229E: baculovirus expression system [Ivanov 2004]
Names used in Human coronavirus 229E: HCoV helicase [Ivanov 2004]; HCoV SF1 helicase [Ivanov 2004]

Protein in Streptococcus pneumoniae: pcrA (Q8DPU8) [Ruiz-Maso 2006]
Natural substrates and products in Streptococcus pneumoniae: ATP + H2O -> ADP + phosphate (PcrA is a chromosomally encoded DNA helicase of gram-positive bacteria involved in replication of rolling circle replicating plasmids) [Ruiz-Maso 2006]
Substrates and products in Streptococcus pneumoniae: ATP + H2O -> ADP + phosphate (hydrolyzes both ATP and dATP at similar levels. The enzyme shows 5' to 3' and 3' to 5' DNA helicase activities and binds efficiently to partially duplex DNA containing a hairpin structure adjacent to a 6-nucleotide 5' or 3' single-stranded tail and one unpaired (flap) nucleotide in the complementary strand) [Ruiz-Maso 2006]; dATP + H2O -> dADP + phosphate (hydrolyzes both ATP and dATP at similar levels. The enzyme shows 5' to 3' and 3' to 5' helicase activities and binds efficiently to partially duplex DNA containing a hairpin structure adjacent to a 6-nucleotide 5' or 3' single-stranded tail and one unpaired (flap) nucleotide in the complementary strand) [Ruiz-Maso 2006]; the enzyme is inefficient in in vitro replication of pT181, and perhaps as a consequence, this plasmid can not be established in Streptococcus pneumoniae [Ruiz-Maso 2006]
Activators (+) in Streptococcus pneumoniae: ssDNA (stimulates ATPase activity) [Ruiz-Maso 2006]
Names used in Streptococcus pneumoniae: PcrA helicase [Ruiz-Maso 2006]; PcrASpn [Ruiz-Maso 2006]

Protein in Pyrococcus horikoshii: PH0109 (O57849) [Higashibata 2003]
Substrates and products in Pyrococcus horikoshii: ATP + H2O -> ADP + phosphate (DNA helicase activity in 5' to 3' direction) [Higashibata 2003]
Metals and ions in Pyrococcus horikoshii: Mg2+ (required for activity) [Higashibata 2003]
Inhibitors (-) in Pyrococcus horikoshii: EDTA [Higashibata 2003]
Molecular weight in Pyrococcus horikoshii: 137000 Da (calculated from sequence) [Higashibata 2003]
Names used in Pyrococcus horikoshii: Dna2Pho [Higashibata 2003]; PH0109 [Higashibata 2003]

Protein in Human alphaherpesvirus 1: studied in [Schreiner 2009]
Substrates and products in Human alphaherpesvirus 1: ATP + H2O -> ADP + phosphate (5'-3' unwinding activity, enzymatic functions of the two subunit helicase-primase complex (enzyme complex consisting of UL5 and UL52 gene functions): DNA-dependent ATPase, DNA primase, and DNA helicase activities) [Schreiner 2009]
pH optimum in Human alphaherpesvirus 1: 7.5 (assay at) [Schreiner 2009]
Temperature optimum in Human alphaherpesvirus 1: 37 °C (assay at) [Schreiner 2009]
Cloning in Human alphaherpesvirus 1: His6-tagged DNA helicase expressed via recombinant baculovirus [Schreiner 2009]
Purification in Human alphaherpesvirus 1: one-step column purification of helicaseprimase subcomplex (helicase-primase enzyme complex consisting of UL5 and UL52 gene functions) using C-terminally His-tagged UL5 subunit [Schreiner 2009]

Protein in Saccharolobus solfataricus: studied in [Blackwood 2012]
Activators (+) in Saccharolobus solfataricus: in isolation, HerA helicase and NurA nuclease possess little or no enzymatic activity. Efficient processing of DNA ends requires their reconstitution in a specific physical complex [Blackwood 2012]
Function in Saccharolobus solfataricus: physiological function (in thermophilic archaea, the HerA helicase and NurA nuclease cooperate with the highly conserved Mre11 and Rad50 proteins during homologous recombination-dependent DNA repair) [Blackwood 2012]
Subunits in Saccharolobus solfataricus: in isolation, HerA helicase and NurA nuclease possess little or no enzymatic activity. Efficient processing of DNA ends requires their reconstitution in a specific physical complex. The complex is composed of a HerA hexamer bound to a NurA dimer [Blackwood 2012]
Thermal stability in Saccharolobus solfataricus: 30-95 °C (no unfolding in the temperature range 3095°C, indicating that its Tm is greater than 95°C) [Blackwood 2012]
Names used in Saccharolobus solfataricus: HerA helicase [Blackwood 2012]

Protein in Sulfolobus acidocaldarius DSM 639: xpd (Q4JC68) [Rudolf 2006]; studied in [Constantinesco 2004]
Natural substrates and products in Sulfolobus acidocaldarius DSM 639: ATP + H2O -> ADP + phosphate (the archaeal Rad50-Mre11 complex might act in association with a 5' to 3' exonuclease (NurA) and a bipolar DNA helicase indicating a probable involvement in the initiation step of homologous recombination) [Constantinesco 2004]
Substrates and products in Sulfolobus acidocaldarius DSM 639: ATP + H2O -> ADP + phosphate (ATP-dependent 5'3' DNA helicases, DNA-dependent ATPase) [Rudolf 2006]; ATP + H2O -> ADP + phosphate (the helicases is able to utilize either 3' or 5' single-stranded DNA extensions for loading and subsequent DNA duplex unwinding) [Constantinesco 2004]

Protein in severe acute respiratory syndrome coronavirus: studied in [Adedeji 2012]
Substrates and products in severe acute respiratory syndrome coronavirus: double-stranded DNA -> single-stranded DNA (the helicase separates double-stranded RNA or DNA with a 5'-3' polarity, using the energy of ATP hydrolysis. GST-tagged nsp13 shows much more efficient nucleic acid unwinding than the H6-tagged counterpart. At 0.1 second, more than 50% of the ATP is hydrolyzed hydrolysed by GST-nsp13 compared to less than 5% ATP hydrolysis by H6-nsp13) [Adedeji 2012]
Metals and ions in severe acute respiratory syndrome coronavirus: Mg2+ (5 mM used in assay conditions) [Adedeji 2012]; Zn2+ (contains at least three zinc ions) [Adedeji 2012]
Names used in severe acute respiratory syndrome coronavirus: nsp13 (non-structural protein 13 of severe acute respiratory syndrome coronavirus) [Adedeji 2012]

Protein in Trypanosoma brucei: PIF1 (Q384Y1) [Liu 2010]
Function in Trypanosoma brucei: malfunction (RNAi of TbPIF1 causes a growth defect and kinetoplast DNA loss. Minicircle replication intermediates decrease during RNAi, and there is an accumulation of multiply interlocked, covalently closed minicircle dimers (fraction U)) [Liu 2010]; physiological function (TbPIF1 functions in minicircle replication) [Liu 2010]
Names used in Trypanosoma brucei: TbPIF1 [Liu 2010]

Protein in Ferroplasma acidarmanus: studied in [Wu 2012b]
Metals and ions in Ferroplasma acidarmanus: Fe-S [Wu 2012b]
Variants in Ferroplasma acidarmanus: site-directed mutagenesis of the four conserved cysteines of the Fe-S cluster in the Rad3 (XPD) helicase from Ferroplasma acidarmanus (FacXPD) revealed that the integrity of the domain is required for the proper folding and structural stability of the auxiliary domain and is important for coupling ATP hydrolysis to unidirectional translocation of helicase [Wu 2012b]
Names used in Ferroplasma acidarmanus: FacXPD [Wu 2012b]

Protein in Sulfurisphaera tokodaii 7: xpd (Q971R4) [Liu 2008]; herA (Q96YR7) [Zhang 2008]
Substrates and products in Sulfurisphaera tokodaii 7: ATP + H2O -> ADP + phosphate (5' to 3' helicase activity) [Liu 2008]; ATP + H2O -> ADP + phosphate (the enzyme unwinds Holliday junction, splayed-armDNA, aswell as 5'- or 3'-overhang with high efficiency) [Zhang 2008]

References:
[Ivanov 2004] Ivanov, K.A.; Ziebuhr, J. Human coronavirus 229E nonstructural protein 13: characterization of duplex-unwinding, nucleoside triphosphatase, and RNA 5-triphosphatase activities (2004), J. Virol., 78, 7833-7838.
[Naqvi 2003] Naqvi, A.; Tinsley, E.; Khan, S.A. Purification and characterization of the PcrA helicase of Bacillus anthracis (2003), J. Bacteriol., 185, 6633-6639.
[Ruiz-Maso 2006] Ruiz-Maso, J.A.; Anand, S.P.; Espinosa, M.; Khan, S.A.; del Solar, G. Genetic and biochemical characterization of the Streptococcus pneumoniae PcrA helicase and its role in plasmid rolling circle replication (2006), J. Bacteriol., 188, 7416-7425.
[Biswas 2009] Biswas, E.E.; Barnes, M.H.; Moir, D.T.; Biswas, S.B. An essential DnaB helicase of Bacillus anthracis: identification, characterization, and mechanism of action (2009), J. Bacteriol., 191, 249-260.
[Schreiner 2009] Schreiner, U.; Theune, M.; Althof, F.; Kehm, E.; Knopf, C.W. One-step column purification of herpes simplex virus 1 helicase-primase subcomplex using C-terminally his-tagged UL5 subunit (2009), Virus Genes, 39, 19-29.
[Liu 2010] Liu, B.; Yildirir, G.; Wang, J.; Tolun, G.; Griffith, J.D.; Englund, P.T. TbPIF1, a Trypanosoma brucei mitochondrial DNA helicase, is essential for kinetoplast minicircle replication (2010), J. Biol. Chem., 285, 7056-7066.
[Wu 2012b] Wu, Y.; Brosh, R.M. DNA helicase and helicase-nuclease enzymes with a conserved iron-sulfur cluster (2012), Nucleic Acids Res., 40, 4247-4260.
[Higashibata 2003] Higashibata, H.; Kikuchi, H.; Kawarabayasi, Y.; Matsui, I. Helicase and nuclease activities of hyperthermophile Pyrococcus horikoshii Dna2 inhibited by substrates with RNA segments at 5-end (2003), J. Biol. Chem., 278, 15983-15990.
[Liu 2008] Liu, H.; Rudolf, J.; Johnson, K.A.; McMahon, S.A.; Oke, M.; Carter, L.; McRobbie, A.M.; Brown, S.E.; Naismith, J.H.; White, M.F. Structure of the DNA repair helicase XPD (2008), Cell, 133, 801-812.
[Zhang 2008] Zhang, S.; Wei, T.; Hou, G.; Zhang, C.; Liang, P.; Ni, J.; Sheng, D.; Shen, Y. Archaeal DNA helicase HerA interacts with Mre11 homologue and unwinds blunt-ended double-stranded DNA and recombination intermediates (2008), DNA Repair, 7, 380-391.
[Rudolf 2006] Rudolf, J.; Makrantoni, V.; Ingledew, W.J.; Stark, M.J.; White, M.F. The DNA repair helicases XPD and FancJ have essential iron-sulfur domains (2006), Mol. Cell., 23, 801-808.
[Constantinesco 2004] Constantinesco, F.; Forterre, P.; Koonin, E.V.; Aravind, L.; Elie, C. A bipolar DNA helicase gene, herA, clusters with rad50, mre11 and nurA genes in thermophilic archaea (2004), Nucleic Acids Res., 32, 1439-1447.
[Blackwood 2012] Blackwood, J.K.; Rzechorzek, N.J.; Abrams, A.S.; Maman, J.D.; Pellegrini, L.; Robinson, N.P. Structural and functional insights into DNA-end processing by the archaeal HerA helicase-NurA nuclease complex (2012), Nucleic Acids Res., 40, 3183-3196.
[Wolski 2008] Wolski, S.C.; Kuper, J.; Hänzelmann, P.; Truglio, J.J.; Croteau, D.L.; van Houten, B.; Kisker, C. Crystal structure of the FeS cluster-containing nucleotide excision repair helicase XPD (2008), PLoS Biol., 6, e149.
[Khan 2014] Khan, I.; Suhasini, A.N.; Banerjee, T.; Sommers, J.A.; Kaplan, D.L.; Kuper, J.; Kisker, C.; Brosh, R.M. Impact of age-associated cyclopurine lesions on DNA repair helicases (2014), PLoS One, 9, e113293.
[Diray-Arce 2013] Diray-Arce, J.; Liu, B.; Cupp, J.D.; Hunt, T.; Nielsen, B.L. The Arabidopsis At1g30680 gene encodes a homologue to the phage T7 gp4 protein that has both DNA primase and DNA helicase activities (2013), BMC Plant Biol., 13, 36.
[Bhattacharyya 2014] Bhattacharyya, B.; Keck, J.L. Grip it and rip it: structural mechanisms of DNA helicase substrate binding and unwinding (2014), Protein Sci., 23, 1498-1507.
[Hidese 2018] Hidese, R.; Kawato, K.; Nakura, Y.; Fujiwara, A.; Yasukawa, K.; Yanagihara, I.; Fujiwara, S. Thermostable DNA helicase improves the sensitivity of digital PCR (2018), Biochem. Biophys. Res. Commun., 495, 2189-2194 .
[Xiangyang 1992] Xiangyang, L.; Antero, G.; Kathleen, M.; Tan, C. Purification and characterization of delta helicase from fetal calf thymus (1992), Biochemistry, 31, 3507-3513 .
[Huang 2015] Huang, Q.; Liu, L.; Liu, J.; Ni, J.; She, Q.; Shen, Y. Efficient 5'-3' DNA end resection by HerA and NurA is essential for cell viability in the crenarchaeon Sulfolobus islandicus (2015), BMC Mol. Biol., 16, 2-2 .
[Saikrishnan 2009] Saikrishnan, K.; Powell, B.; Cook, N.; Webb, M.; Wigley, D. Mechanistic basis of 5'-3' translocation in SF1B helicases (2009), Cell, 137, 849-859 .
[Adedeji 2012] Adedeji, A.; Singh, K.; Sarafianos, S. Structural and biochemical basis for the difference in the helicase activity of two different constructs of SARS-CoV helicase (2012), Cell. Mol. Biol., 58, 115-121 .
[LeBowitz 1986] LeBowitz, J.H.; McMacken, R. The Escherichia coli dnaB replication protein is a DNA helicase (1986), J. Biol. Chem., 261, 4738-4748 .
[Donate 2000] Donate, L.E.; Llorca, O.; Barcena, M.; Brown, S.E.; Dixon, N.E.; Carazo, J.M. pH-controlled quaternary states of hexameric DnaB helicase (2000), J. Mol. Biol., 303, 383-393 .
[Soni 2003] Soni, R.K.; Mehra, P.; Choudhury, N.R.; Mukhopadhyay, G.; Dhar, S.K. Functional characterization of Helicobacter pylori DnaB helicase (2003), Nucleic Acids Res., 31, 6828-6840 .
[Georgescu 2017] Georgescu, R.; Yuan, Z.; Bai, L.; de Luna Almeida Santos, R.; Sun, J.; Zhang, D.; Yurieva, O.; Li, H.; ODonnell, M.E. Structure of eukaryotic CMG helicase at a replication fork and implications to replisome architecture and origin initiation (2017), Proc. Natl. Acad. Sci. USA, 114, E697-E706 .